Possible Homo sapiens genes, matched automatically to the figure's text: IRF6, AOC3, TLR4, NFKB1, SOD1, SOD2, SOD3, IL1B, TNF, GABPA, NFE2L2

Caption: Scheme of ROS‐related tubular damage in acute kidney injury (AKI). In sepsis, TLR4 recognizes LPS and transduces it by downstream signalling mainly through the NF‐κB signalling pathway. This in turn increases the secretion of cytokines and mediators, including TNF‐α and IL‐1β, which promote H2O2 generation and exacerbate the inflammatory response. Mitochondria in tubular cells increase O2˙− production in ischaemic reperfusion injury. Pericytes, which can be detached from endothelial cells in injured kidneys, express and release VAP‐1, which catalyzes the oxidative deamination of primary amines, resulting in the production of H2O2 in the extracellular space. This generates a local H2O2 gradient, which in turn enhances the recruitment of neutrophils in ischaemia reperfusion kidney injury. Nrf2 translocates to the nucleus and binds to antioxidant‐related elements in the promoter regions of antioxidants, including SOD. LPS, lipopolysaccharide, TLR4, Toll‐like receptor 4; NF‐κB, nuclear factor‐κB; TNF‐α, tumour necrosis factor‐α; IL‐1β, interleukin‐1β; VAP‐1, vascular adhesion protein‐1; ROS, reactive oxygen species; BM, basement membrane
Paper: Physiological and pathophysiological role of reactive oxygen species and reactive nitrogen species in the kidney. Yu Ishimoto, et al. Clin Exp Pharmacol Physiol. 2018 Nov;45(11):1097-1105. PMC6221034, F4
Pathway figure: Scheme of ROS‐related tubular damage in acute kidney injury (AKI)
